Pathway figure: Figure illustrates the CXCR4 signaling pathway and its role in cell survival and proliferation, highlighting the impact of inhibitors such as Plerixafor and Dasatinib
Paper: CXCR4-targeted therapy in lung cancer: plerixafor as a promising antimetastatic agent. Prasanna Srinivasan Ramalingam, et al. Front Pharmacol. 2025 Nov 26;16(NA). PMC12689919, F1
Text mining of the figure suggests these Homo sapiens genes: CXCR4, CXCL12, SRC, PDGFRB, PDGFB

Caption: The figure illustrates the CXCR4 signaling pathway and its role in cell survival and proliferation, highlighting the impact of inhibitors such as Plerixafor and Dasatinib. CXCL12 binds to CXCR4, activating downstream signaling through Gαi proteins, which subsequently stimulate SRC-ERK and PI3K-AKT pathways, promoting cell survival and proliferation. CXCR7 also contributes to CXCR4 activation. Plerixafor inhibits CXCR4 by blocking CXCL12 binding, while Dasatinib and PTX disrupt SRC and PI3K signaling. Additionally, PDGFB activates PDGFRB and receptor tyrosine kinases (RTKs), which interact with CXCR4 signaling to enhance survival pathways
